Organism: Staphylococcus aureus (strain N315)

Member: Probable quinol oxidase subunit 1, gene qoxB (SA0912), UniProt Q7A699, EC 1.10.3.-
  2 a quinol + O2 = 2 a quinone + 2 H2O [RHEA:55376]
  Cofactors: Cu cation, ferriheme a
  Location: Cell membrane; Multi-pass membrane protein

Pathway: oxidative phosphorylation (energy metabolism) in Staphylococcus aureus (strain N315).
